Curated chemical-gene interactions, Comparative Toxicogenomics Database
Organism: Gallus gallus

Effects on cell and tissue processes:
- [Thiram affects amino acid metabolic process] which results in decreased abundance of the compound, in Heart (PMID 36288636)

Compound: N-epsilon-acetyllysine (MeSH C016949)
